CKS1B: innate immunity interactions
Curated in InnateDB. Organism: Homo sapiens.

- Complex of 3 interactors (physical association). anti tag coimmunoprecipitation, epithelial cell, embryonic kidney cell line, PMID 19584057